# tight adherence protein B
KEGG ortholog K12510
Symbol: tadB

Pathways:
Two-component system (map02020)

Functional classification:
KEGG Orthology (KO) > Brite Hierarchies > Protein families: signaling and cellular processes > Secretion system
Secretion system > Type II secretion system > Tight adherence (Tad) export apparatus

Genes in model organisms:
Mycobacterium tuberculosis H37Rv: Rv3658c
Pseudomonas aeruginosa PAO1: tadB

Cross-references:
COG: COG4965
TC: 3.A.7.15 9.A.47.2

References:
Nika JR et al. Haemophilus ducreyi requires the flp gene cluster for microcolony formation in vitro. Infect Immun 70:2965-75 (2002) doi:10.1128/IAI.70.6.2965-2975.2002
